monoethyl phosphate
Mus musculus, Comparative Toxicogenomics Database, MeSH C088826

Interactions in context:
- [1-Methyl-3-isobutylxanthine co-treated with butylbenzyl phthalate co-treated with INS protein] results in increased abundance of monoethyl phosphate analog (PMID 26820058)
